MBD4: pathway-derived functional interactions
Reactome functional interaction network. Organism: Homo sapiens.

- MBD4 is acted on by [expression control] BRCA1, FOXA1, TP53.
- MBD4 is functionally linked, without direction, to [shared input] APEX1.